A KEGG ortholog group

## Pathways
* Neuroactive ligand-receptor interaction (map04080)

Name of this ortholog: peptide YY
KEGG ortholog K05233
Symbol: PYY

## Genes in model organisms
* Homo sapiens (human): PYY
* Mus musculus (house mouse): Pyy
* Rattus norvegicus (rat): Pyy
* Danio rerio (zebrafish): pyya
